Organism: Homo sapiens
Source: CancerGeneCensus, tumour types somatic

Members (5):
1. SS18, SS18L1, SSX1, SSX2, SSX4

Category: synovial sarcoma